Reactions and enzymes of one metabolic pathway
- L-histidine Nalpha-methyltransferase (EC 2.1.1.44): 3 S-adenosyl-L-methionine + L-histidine = 3 S-adenosyl-L-homocysteine + hercynine
   note: three-step reaction (see R10523+R10524+R04436); natural substrates
   ids: KEGG R01169; MetaCyc RXN-14431; BRENDA BR50754
- hercynylcysteine S-oxide synthase (EC 1.14.99.51); hercynylcysteine S-oxide synthase (EC 1.21.3.10): hercynine + L-cysteine + O2 = S-(hercyn-2-yl)-L-cysteine S-oxide + H2O
   note: natural substrates
   ids: MetaCyc RXN-15801; SABIO-RK 15545; BRENDA BR51394
-  (EC SPONTANEOUS); hercynylcysteine S-oxide lyase (EC 4.4.1.36): 2-(hydroxysulfanyl)hercynine + reduced acceptor = ergothioneine + acceptor + H2O
   note: natural substrates, generic
   ids: MetaCyc RXN-18089; BRENDA BR52226
- no enzyme assigned: ergothioneine (thione form) = ergothioneine
   note: natural substrates
   ids: MetaCyc RXN-15804
- hercynylcysteine S-oxide lyase (EC 4.4.1.36); no enzyme assigned: S-(hercyn-2-yl)-L-cysteine S-oxide + H2O = 2-(hydroxysulfanyl)hercynine + pyruvate + NH3
   note: natural substrates
   ids: MetaCyc RXN-18088; BRENDA BR52225
Gene names in square brackets are Swiss-Prot proteins with that EC number.

Pathway: ergothioneine biosynthesis II (fungi) (MetaCyc pathway; reactions matched in BKMS-react)